# FDX1
Organism: Homo sapiens
Identifier: P10109
Protein name: Adrenodoxin, mitochondrial

Regulation collected from pathway and interaction resources:
FOXP3 (Forkhead box protein P3) regulates transcription of FDX1 [HTRIdb; PMID 20554955]
Small molecules without a cited paper, each acts on FDX1: 121269225 [CancerDrugsDB]
Binding partners, no direction known: CYCS [HPRD, SPIKE; PMID 6270113, 16713569]; CYP11A1 [HINT, HPRD; PMID 1429635, 21636783, 1917982]; FDX1 [HINT, HPRD; PMID 9890963]

Intercellular roles and location: intracellular